hsa-miR-4318
Homo sapiens, miRTarBase

Content: experimentally tested microRNA to target interactions; genes are those of the organism named

Weak evidence from HITS-CLIP, PMID 19536157 (5):
- BRAP (BRCA1 associated protein)
- DYRK3 (dual specificity tyrosine phosphorylation regulated kinase 3)
- MED7 (mediator complex subunit 7)
- MMP16 (matrix metallopeptidase 16)
- TRIP13 (thyroid hormone receptor interactor 13)

Weak evidence from HITS-CLIP, PMID 23313552 (2):
COL4A1, THAP6

Weak evidence from HITS-CLIP, PMID 23706177 (1):
MBNL1

Weak evidence from HITS-CLIP, PMID 23824327 (14):
TRMT9B, BROX, ZNF451, ALDOA, ATP5F1A, SNW1, CRTAP, MACC1, LONRF2, APOOL, POU5F1B, ING1, SEC63, ATP1B4

Weak evidence from HITS-CLIP, PMID 24906430 (1):
- PYGO1 (pygopus family PHD finger 1)

Weak evidence from HITS-CLIP, PMID 27418678 (2):
FAM163A, RBPJ

Weak evidence from PAR-CLIP, PMID 20371350 (3):
ADCY2 SRP9 TENT4A

Weak evidence from PAR-CLIP, PMID 21572407 (8):
FN3KRP, MTHFR, RB1, LIMS1, SULT1B1, ZNF805, RDH11, GINS4

Weak evidence from PAR-CLIP, PMID 22012620 (8):
- AP4S1 (adaptor related protein complex 4 subunit sigma 1)
- ERMP1 (endoplasmic reticulum metallopeptidase 1)
- FADS6 (fatty acid desaturase 6)
- LGSN (lengsin, lens protein with glutamine synthetase domain)
- SNRPD1 (small nuclear ribonucleoprotein D1 polypeptide)
- TAB1 (TGF-beta activated kinase 1 (MAP3K7) binding protein 1)
- TAFA3 (TAFA chemokine like family member 3)
- TXLNG (taxilin gamma)

Weak evidence from PAR-CLIP, PMID 22100165 (6):
DUSP16, MSH6, TAF8, MED21, RPN2, PEX2

Weak evidence from PAR-CLIP, PMID 23446348 (4):
- LSM14A (LSM14A mRNA processing body assembly factor)
- RPS7 (ribosomal protein S7)
- UGT2B4 (UDP glucuronosyltransferase family 2 member B4)
- YWHAZ (tyrosine 3-monooxygenase/tryptophan 5-monooxygenase activation protein zeta)

Weak evidence from PAR-CLIP, PMID 23592263 (7):
ALG9, SINHCAF, ELP2, PEX10, TNPO2, CCDC117, NARS1

Weak evidence from PAR-CLIP, PMID 26701625 (4):
- SDE2 (spliceosome associated SDE2)
- USP5 (ubiquitin specific peptidase 5)
- ZBTB22 (zinc finger and BTB domain containing 22)
- SHOX2 (SHOX homeobox 2)
